Organism: Homo sapiens
Source: scConnect, family

Members (4):
1. MAP3K10, MAP3K11, MAP3K20, MAP3K9

Category: MLK subfamily